Left side:
- GTP [GTP(4−)]: CHEBI:37565; formula C10H12N5O14P3, charge -4; SMILES Nc1nc2c(ncn2[C@@H]2O[C@H](COP(=O)([O-])OP(=O)([O-])OP(=O)([O-])[O-])[C@@H](O)[C@H]2O)c(=O)[nH]1
- 2 x H2O [water]: CHEBI:15377; formula H2O, charge 0; SMILES O
Right side:
- GMP [guanosine 5'-monophosphate(2−)]: CHEBI:58115; formula C10H12N5O8P, charge -2; SMILES Nc1nc2c(ncn2[C@@H]2O[C@H](COP(=O)([O-])[O-])[C@@H](O)[C@H]2O)c(=O)[nH]1
- 2 x phosphate [hydrogenphosphate]: CHEBI:43474; formula HO4P, charge -2; SMILES O=P([O-])([O-])O
- 2 x H(+) [hydron]: CHEBI:15378; formula H, charge 1; SMILES [H+]
Reaction SMILES (left to right): NC1=NC2=C(N=CN2[C@@H]2O[C@H](COP(=O)([O-])OP(=O)([O-])OP(=O)([O-])[O-])[C@@H](O)[C@H]2O)C(=O)N1.[H]O[H].[H]O[H]>>NC1=NC2=C(N=CN2[C@@H]2O[C@H](COP(=O)([O-])[O-])[C@@H](O)[C@H]2O)C(=O)N1.O=P([O-])([O-])O.O=P([O-])([O-])O.[H+].[H+]
Status: approved, chemically balanced.

Enzymes curated in Swiss-Prot (10 proteins, 6 organisms):
- Homo sapiens (Human): ENTPD3, Ectonucleoside triphosphate diphosphohydrolase 3 (O75355; physiological direction left-to-right; experimental; PMID:10231536, PMID:11300774); ENTPD1, Ectonucleoside triphosphate diphosphohydrolase 1 (P49961; physiological direction left-to-right; experimental; PMID:8529670, PMID:8626624); ENTPD2, Ectonucleoside triphosphate diphosphohydrolase 2 (Q9Y5L3; physiological direction left-to-right; experimental; PMID:10510450)
- Rattus norvegicus (Rat): Entpd2, Ectonucleoside triphosphate diphosphohydrolase 2 (O35795; physiological direction left-to-right; experimental; PMID:10231370, PMID:15362980, PMID:23830739); Entpd1, Ectonucleoside triphosphate diphosphohydrolase 1 (P97687; physiological direction left-to-right; experimental; PMID:22100451)
- Bos taurus (Bovine): ENTPD1, Ectonucleoside triphosphate diphosphohydrolase 1 (O18956; physiological direction left-to-right; by similarity)
- Gallus gallus (Chicken): ENTPD2, Ectonucleoside triphosphate diphosphohydrolase 2 (P79784; physiological direction left-to-right; by similarity)
- Mus musculus (Mouse): Entpd2, Ectonucleoside triphosphate diphosphohydrolase 2 (O55026; physiological direction left-to-right; by similarity); Entpd1, Ectonucleoside triphosphate diphosphohydrolase 1 (P55772; physiological direction left-to-right; by similarity)
- Sus scrofa (Pig): ENTPD1, Ectonucleoside triphosphate diphosphohydrolase 1 (Q9MYU4; physiological direction left-to-right; by similarity)

Literature: PMID:15576788, PMID:8529670

These participants make up RHEA:64904: GTP + 2 H2O = GMP + 2 phosphate + 2 H(+)
Gene Ontology function: GO:0004050 apyrase activity
Cross-references: MetaCyc RXN-14201
Comment: Multi-step reaction: RHEA:19669 and RHEA:22156.
Specific form of: a ribonucleoside 5'-triphosphate + 2 H2O = a ribonucleoside 5'-phosphate + 2 phosphate + 2 H(+) (RHEA:36795)
